Reaction: CO2 + 2 H(+) + 3-(hydrohydroxyphosphoryl)pyruvate = Carboxyphosphonopyruvate
Mass and charge balanced.
Compounds:
- CO2 (MNXM13; chebi:16526), CO2, charge 0, SMILES O=C=O
- H(+) (MNXM1; mnx:PROTON), H, charge 1, SMILES [H+]
- 3-(hydrohydroxyphosphoryl)pyruvate (MNXM2328; chebi:58348), C3H3O5P, charge -2, SMILES O=C([O-])C(=O)C[PH](=O)[O-]
- Carboxyphosphonopyruvate (MNXM5657; chebi:81402), C4H5O7P, charge 0, SMILES O=C(O)C(=O)CP(=O)(O)C(=O)O

The same reaction in each source database:
- KEGG: Carboxyphosphonopyruvate <=> 3-(Hydrohydroxyphosphoryl)pyruvate + CO2
- MetaCyc: carboxyphosphinopyruvate + H+ => 3-(hydroxyphosphinoyl)pyruvate + CO2
- ModelSEED: H+ + Carboxyphosphonopyruvate = CO2 + (Hydroxyphosphinyl)pyruvate

Names: carboxyphosphonopyruvate carboxy-lyase; 1-carboxyvinyl carboxyphosphonate phosphorylmutase (decarboxylating); R08869; carboxyvinyl-carboxyphosphonate phosphorylmutase
EC numbers: 2.7.8.23 (carboxyvinyl-carboxyphosphonate phosphorylmutase)
Source identifiers: KEGG R08869, MetaCyc RXN-10828, ModelSEED rxn14022
MetaNetX MNXR112361
